LILRA5
Organism: Homo sapiens
Identifier: A6NI73
Protein name: Leukocyte immunoglobulin-like receptor subfamily A member 5

Regulation collected from pathway and interaction resources:
LILRB1 (Leukocyte immunoglobulin-like receptor subfamily B member 1) acts on LILRA5 [Cellinker; PMID 32589946]
LY6G6F (Lymphocyte antigen 6 complex locus protein G6f) acts on LILRA5 [Cellinker; PMID 32589946]
MPZ (Myelin protein P0) acts on LILRA5 [Cellinker, Wojtowicz2020; PMID 32822567]

Intercellular roles and location: adhesion, cell adhesion, cell surface, ecm, intracellular, plasma membrane, plasma membrane transmembrane, receptor, secreted, transmembrane, transmembrane predicted